Regulon: AscG regulon
Organism: Erwinia carotovora subsp. atroseptica SCRI1043
Source: RegPrecise 3
Regulator type: Transcription factor
Regulation mode: repressor
Size: 9 genes in 5 operons
Method: comparative genomics reconstruction; positions are relative to the first gene's start codon
Biological process: Beta-glucosides utilization; Cellobiose utilization
Effector: Cellobiose-6-phosphate; Beta-glucoside-6-phosphate
Regulator family: LacI
Regulator locus tag: ECA2164, ECA4436
Regulog: AscG - Enterobacteriales

Regulated operons:
- ascG. Site: ATATGCAACCGGTTTCATAT at -164 (score 6.4). Genes: ascG (ECA4436): Transcriptional repressor of arbutine, salicine, cellibiose utilization, LacI family.
- celB. Site: ATGGAAAACGGTTTCCATAT at -242 (score 4.5). Genes: celB (ECA2488): PTS system, cellobiose-specific IIC component (EC 2.7.1.69).
- ascG. Site: ATGGGTAACCGGTTCCACAT at -173 (score 6). Genes: ascG (ECA2164): Transcriptional repressor of arbutine, salicine, cellibiose utilization, LacI family.
- ascF-ascB. Site: ATGTGGAACCGGTTACCCAT at -180 (score 5.1). Genes: ascF (ECA2165): PTS system, arbutin-, cellobiose-, and salicin-specific IIBC component (EC 2.7.1.69); ascB (ECA2166): 6-phospho-beta-glucosidase ascB (EC 3.2.1.86).
- bglE-bglF-bglG-bglA. Site: ATATGAAACCGGTTGCATAT at -69 (score 6.6). Genes: bglE (ECA4435): PTS system, beta-glucoside-specific IIB component (EC 2.7.1.69); bglF (ECA4434): PTS system, beta-glucoside-specific IIC component (EC 2.7.1.69); bglG (ECA4433): PTS system, beta-glucoside-specific IIA component (EC 2.7.1.69); bglA (ECA4432): 6-phospho-beta-glucosidase (EC 3.2.1.86).
